A drug

[Properties]
Formula: C32H45N3O4S. CH4SO3
Exact mass: 663.3012
Mol weight: 663.8881

[Efficacy]
Antiviral, HIV protease inhibitor

[Diseases]
HIV-1 infection

[Targets]
HIV protease

[Pathways of the targets]
Viral genome structure (ko03230)
Viral life cycle - HIV-1 (ko03250)

[Metabolism]
Enzyme: CYP3A4; CYP2C19

[Interactions]
CYP inhibition: CYP3A4

[Class]
Antiviral
DG03107  Anti-HIV agent
DG01647  HIV protease inhibitor
Metabolizing enzyme substrate
DG01639  CYP2C19 substrate
DG01633  CYP3A/CYP3A4 substrate
DG02913  CYP3A4 substrate
Metabolizing enzyme inhibitor
DG02852  CYP3A/CYP3A4 inhibitor
DG01522  CYP3A4 inhibitor

The drug described above: Nelfinavir mesylate (USAN/INN)
KEGG drug D00899
Also called: Nelfinavir mesilate (JAN); Viracept (TN)

[Classification]
Anatomical Therapeutic Chemical (ATC) classification > J ANTIINFECTIVES FOR SYSTEMIC USE > J05 ANTIVIRALS FOR SYSTEMIC USE > J05A DIRECT ACTING ANTIVIRALS > J05AE Protease inhibitors > J05AE04 Nelfinavir
USP drug classification > Antivirals > Anti-HIV Agents, Protease Inhibitors (PI) > Nelfinavir
Drug groups > Antiviral > DG03107  Anti-HIV agent > DG01647  HIV protease inhibitor > DG00655  Nelfinavir
Drug groups > Metabolizing enzyme substrate > DG01639  CYP2C19 substrate > DG00655  Nelfinavir
Drug groups > Metabolizing enzyme substrate > DG01633  CYP3A/CYP3A4 substrate > DG02913  CYP3A4 substrate > DG00655  Nelfinavir
Drug groups > Metabolizing enzyme inhibitor > DG02852  CYP3A/CYP3A4 inhibitor > DG01522  CYP3A4 inhibitor > DG00655  Nelfinavir
Drug classes > Antiviral > DG03107  Anti-HIV agent
Antimicrobials > Antivirals > Polyprotein cleavage inhibitor > HIV protease inhibitor
Drug metabolizing enzymes and transporters [br08309.html] > Drug metabolizing enzymes

[Comment]
Same as: C08091
ATC code: J05AE04
Chemical structure group: DG00655
Product (DG00655): D00899<US>

[Cross-references]
CAS: 159989-65-8
PubChem: 7847963
ChEBI: 7497
LigandBox: D00899
NIKKAJI: J710.192I
